Text mining of the figure suggests these Caenorhabditis elegans genes: nipi-3, tpa-1, tir-1, nsy-1, sek-1, pmk-1, nlp-29

Caption: Figure 4. Model of the control of nlp-29 expression. Signals perceived upon D. coniospora infection and injury are transduced by a PKCδ - p38 MAPK pathway to regulate the expression of nlp-29. HSP-3 functions between NIPI-3 and the PKCδ TPA-1. Many other known regulatory elements, including the OSM-11/WNK-1/GCK-3 pathway and the recently described pseudokinase NIPI-4 have been omitted for the sake of clarity.
Paper: A UPR-independent infection-specific role for a BiP/GRP78 protein in the control of antimicrobial peptide expression in C. elegans epidermis. Carole Couillault, et al. Virulence. 2012 May 1;3(3):299-308. PMC3442842, Fig 4
Pathway figure: Antimicrobial peptide expression in epidermis
